Target: SRC (part 2 of 2)
Organism: Homo sapiens
Identifier: P12931
Protein name: Proto-oncogene tyrosine-protein kinase Src

Regulation collected from pathway and interaction resources:
- RASA1 (Ras GTPase-activating protein 1) activates SRC [Adhesome, BioGRID, HPRD, Li2012, SPIKE, Wang; PMID 11389730, 1717825, 16713569]
- WAS (Actin nucleation-promoting factor WAS) acts on SRC [HINT, HPRD, Li2012, SPIKE; PMID 8805332, 8824280, 16713569]
- ACTN1 (Alpha-actinin-1) activates SRC [Adhesome, HPRD, SPIKE, Wang; PMID 16291744, 17145710]
- ANXA1 (Annexin A1) activates SRC [HPRD, SIGNOR, Wang; PMID 2457390, 24103589]
- ARHGAP32 (Rho GTPase-activating protein 32) activates SRC [Adhesome, SignaLink3; PMID 12454018, 23331499]
- CHUK (Inhibitor of nuclear factor kappa-B kinase subunit alpha) acts on SRC [CancerCellMap, HPRD, NetPath, PhosphoPoint, SPIKE, Wang; PMID 12707358, 17145710]
- DGKA (Diacylglycerol kinase alpha) acts on SRC [HPRD, REACH, Sparser; PMID 15122338, 35131384]
- DOK4 (Docking protein 4) activates SRC [HPRD, SIGNOR, SignaLink3; PMID 12730241, 23331499]
- EFNB1 (Ephrin-B1) activates SRC [HPRD, SPIKE, Wang; PMID 8878483, 16189514]
- EPHA3 (Ephrin type-A receptor 3) activates SRC [SIGNOR, SignaLink3; PMID 9632142, 23331499]
- ERBB3 (Receptor tyrosine-protein kinase erbB-3) acts on SRC [DOMINO, HINT, PhosphoPoint, SPIKE; PMID 16273093, 22973453]
- FLNA (Filamin-A) acts on SRC [REACH, SPIKE; PMID 21660952, 20936779]
- GRK2 (G protein-coupled receptor kinase 2) acts on SRC [HPRD, PhosphoPoint, SPIKE; PMID 12624098, 16189514]
- IGF1R (Insulin-like growth factor 1 receptor) activates SRC [HPRD, KEGG, PhosphoPoint, Sparser; PMID 8940173, 32683421]
- INSR (Insulin receptor) acts on SRC [Adhesome, HPRD, NetworKIN, PhosphoPoint; PMID 15337529, 17570479]
- ITGB5 (Integrin beta-5) activates SRC [Adhesome, NetPath, Wang; PMID 10592173, 19910644]
- LCK (Tyrosine-protein kinase Lck) acts on SRC [NetworKIN, REACH, Wang; PMID 17570479, 23219913]
- LRP1 (Prolow-density lipoprotein receptor-related protein 1) activates SRC [Adhesome, HPRD; PMID 11854294, 12789267]
- PAK2 (Serine/threonine-protein kinase PAK 2) acts on SRC [DOMINO, HPRD, Lit-BM-17, PhosphoPoint, SPIKE; PMID 16374509, 12215529]
- PELP1 (Proline-, glutamic acid- and leucine-rich protein 1) activates SRC [Cui2007, HPRD, NetPath, Wang; PMID 12415108, 15466214]
- PIP5K1C (Phosphatidylinositol 4-phosphate 5-kinase type-1 gamma) activates SRC [Adhesome; PMID 14691141, 15623515]
- PPP2CA (Serine/threonine-protein phosphatase 2A catalytic subunit alpha isoform) inhibits SRC [DEPOD, SIGNOR; PMID 10322434, 18069897]
- PTPN13 (Tyrosine-protein phosphatase non-receptor type 13) inhibits (majority of sources) or activates SRC [NCI-PID, SIGNOR, Wang; PMID 11983165, 19307596]
- PTPRB (Receptor-type tyrosine-protein phosphatase beta) inhibits SRC [REACH, SIGNOR; PMID 20301196, 27314562]
- RALA (Ras-related protein Ral-A) activates SRC [NCI-PID, Wang; PMID 10675331, 12110590]
- RET (Proto-oncogene tyrosine-protein kinase receptor Ret) acts on SRC [BioGRID, HPRD, Li2012, PhosphoPoint, SPIKE, Wang; PMID 10070972, 16189514]
- RPS6KA3 (Ribosomal protein S6 kinase alpha-3) acts on SRC [NetworKIN, SIGNOR; PMID 17570479, 18156174]
- SH3PXD2A (SH3 and PX domain-containing protein 2A) acts on SRC [HPRD, REACH; PMID 9687503, 26446840]
- TLR3 (Toll-like receptor 3) acts on SRC [InnateDB, SPIKE, Sparser; PMID 16858407, 32272583]
- VAV1 (Proto-oncogene vav) activates SRC [Adhesome, Li2012; PMID 1311423, 1531699]
- ACP1 (Low molecular weight phosphotyrosine protein phosphatase) activates (majority of sources) or inhibits SRC [DEPOD, KEGG, KEGG-MEDICUS, SIGNOR; PMID 19088431]
- ADAM12 (Disintegrin and metalloproteinase domain-containing protein 12) activates SRC [Adhesome, HPRD; PMID 11127814]
- AFAP1 (Actin filament-associated protein 1) acts on SRC [HPRD, Li2012, SIGNOR; PMID 9655255]
- AFDN (Afadin) activates SRC [DOMINO, IntAct, SPIKE, Wang; PMID 17491594]
- AMOTL2 (Angiomotin-like protein 2) activates SRC [SIGNOR; PMID 21937427]
- BCR (Breakpoint cluster region protein) acts on SRC [HPRD, Li2012, PhosphoPoint; PMID 1383690]
- CAPN1 (Calpain-1 catalytic subunit) inhibits (majority of sources) or activates SRC [Adhesome, Wang; PMID 7685344]
- CBLB (E3 ubiquitin-protein ligase CBL-B) inhibits SRC [CA1, Cui2007, DOMINO, Wang; PMID 11448952]
- CDK2 (Cyclin-dependent kinase 2) acts on SRC [HPRD, NetworKIN, PhosphoSite, phosphoELM; PMID 17570479]
- CHEK1 (Serine/threonine-protein kinase Chk1) activates SRC [PhosphoSite, REACH, SIGNOR, Sparser; PMID 29954829]
- DCC (Netrin receptor DCC) activates SRC [SIGNOR; PMID 15494734]
- FERMT2 (Fermitin family homolog 2) activates SRC [SIGNOR; PMID 26037143]
- GAB1 (GRB2-associated-binding protein 1) acts on SRC [Adhesome, Li2012; PMID 12808090]
- GIT1 (ARF GTPase-activating protein GIT1) activates SRC [Adhesome, HPRD; PMID 14523024]
- GNAS (Neuroendocrine secretory protein 55) activates SRC [KEGG, SIGNOR; PMID 11007482]
- GNAS (Protein ALEX) activates SRC [KEGG, SIGNOR; PMID 11007482]
- GNAS (Guanine nucleotide-binding protein G(s) subunit alpha isoforms short) activates SRC [KEGG, SIGNOR; PMID 11007482]
- GNAS (Guanine nucleotide-binding protein G(s) subunit alpha isoforms XLas) activates SRC [KEGG, SIGNOR; PMID 11007482]
- GUCY2C (Guanylyl cyclase C) acts on SRC [HPRD, PhosphoPoint; PMID 12649275]
- HGF (Hepatocyte growth factor) activates SRC [REACH, Sparser, Wang; PMID 23524339]
- HNRNPH1 (Heterogeneous nuclear ribonucleoprotein H) activates SRC [SIGNOR; PMID 9858532]
- IL6R (Interleukin-6 receptor subunit alpha) activates SRC [HPRD, KEGG; PMID 10462375]
- INPPL1 (Phosphatidylinositol 3,4,5-trisphosphate 5-phosphatase 2) activates SRC [Adhesome, HPRD; PMID 12235291]
- ITGB4 (Integrin beta-4) activates SRC [Adhesome, Wang; PMID 10592173]
- ITGB6 (Integrin beta-6) activates SRC [Adhesome, Wang; PMID 10592173]
- ITGB7 (Integrin beta-7) activates SRC [Adhesome, Wang; PMID 10592173]
- ITGB8 (Integrin beta-8) activates SRC [Adhesome, Wang; PMID 10592173]
- KHSRP (Far upstream element-binding protein 2) activates SRC [SIGNOR; PMID 9858532]
- MAPK15 (Mitogen-activated protein kinase 15) acts on SRC [HPRD, PhosphoPoint; PMID 11875070]
- MAPK8 (Mitogen-activated protein kinase 8) activates SRC [KEGG, NetworKIN; PMID 17570479]
- MAPK8IP3 (C-Jun-amino-terminal kinase-interacting protein 3) activates SRC [Adhesome; PMID 12226752]
- MAPK9 (Mitogen-activated protein kinase 9) activates SRC [SIGNOR; PMID 25377781]
- MYLK (Myosin light chain kinase, smooth muscle) acts on SRC [HPRD, PhosphoPoint; PMID 10362724]
- OSTF1 (Osteoclast-stimulating factor 1) activates SRC [Adhesome; PMID 15135048]
- PDGFB (Platelet-derived growth factor subunit B) activates SRC [Sparser, Wang; PMID 15845350]
- PIK3CG (Phosphatidylinositol 4,5-bisphosphate 3-kinase catalytic subunit gamma isoform) activates SRC [PhosphoSite, REACH, SIGNOR; PMID 27169346]
- PKD1 (Polycystin-1) activates SRC [Adhesome, HPRD; PMID 11113628]
- PLCG2 (1-phosphatidylinositol 4,5-bisphosphate phosphodiesterase gamma-2) acts on SRC [REACH, Wang; PMID 26101325]
- PPP2CB (Serine/threonine-protein phosphatase 2A catalytic subunit beta isoform) acts on SRC [DEPOD; PMID 10322434]
- PPP2R2C (Serine/threonine-protein phosphatase 2A 55 kDa regulatory subunit B gamma isoform) inhibits SRC [SIGNOR; PMID 18069897]
- PRKD1 (Serine/threonine-protein kinase D1) activates SRC [HPRD, Li2012, PhosphoPoint, Wang; PMID 12637538]
- PTBP2 (Polypyrimidine tract-binding protein 2) inhibits SRC [SIGNOR; PMID 11003644]
- PTEN (Phosphatidylinositol 3,4,5-trisphosphate 3-phosphatase and dual-specificity protein phosphatase PTEN) inhibits SRC [REACH, SIGNOR, Sparser; PMID 22482061]
- PTGER3 (Prostaglandin E2 receptor EP3 subtype) activates SRC [SIGNOR; PMID 15331179]
- PTPN22 (Tyrosine-protein phosphatase non-receptor type 22) acts on SRC [Kinexus; PMID 3103925]
- PTPRG (Receptor-type tyrosine-protein phosphatase gamma) inhibits SRC [SIGNOR; PMID 25624455]
- PTPRH (Receptor-type tyrosine-protein phosphatase H) inhibits SRC [Adhesome, DEPOD, Wang; PMID 15850787]
- PTPRO (Receptor-type tyrosine-protein phosphatase O) inhibits SRC [SIGNOR; PMID 25301722]
- RAC1 (Ras-related C3 botulinum toxin substrate 1) activates SRC [Cui2007, REACH, Wang; PMID 25428919]
- RHOA (Transforming protein RhoA) inhibits SRC [Adhesome; PMID 10592173]
- ROR1 (Inactive tyrosine-protein kinase transmembrane receptor ROR1) activates SRC [IntAct, REACH, SIGNOR; PMID 22439932]
- SCARB1 (Scavenger receptor class B member 1) activates SRC [SIGNOR; PMID 26059978]
- SDC2 (Syndecan-2) activates SRC [REACH, Wang; PMID 22471946]
- SKAP1 (Src kinase-associated phosphoprotein 1) acts on SRC [HPRD, Li2012, NetPath; PMID 9195899]
- SMO (Protein smoothened) activates SRC [SIGNOR; PMID 18455992]
- TIAM1 (Rho guanine nucleotide exchange factor TIAM1) activates SRC [Adhesome, HPRD; PMID 12810717]
- TNC (Tenascin) activates SRC [NCI-PID, Wang; PMID 19470583]
- TRPV4 (Transient receptor potential cation channel subfamily V member 4) acts on SRC [HPRD, Li2012; PMID 12538589]
- UNC80 (Protein unc-80 homolog) activates SRC [SIGNOR; PMID 19535918]
- VCL (Vinculin) activates SRC [Adhesome, HPRD, Wang; PMID 15229287]
- Signalling regulators without a cited paper, each activates SRC: ACTN2, ACTN3, ACTN4, CAMK2B, CAPNS1, CASP8, COL1A1, CRIPTO, CTNNA1, EPHB1, FLT1, FLT4, FN1, GNB1, GNG2, GNGT1, GPC1, ICAM1, ITGA1, ITGA4, ITGA9, LAMA1, NECTIN3, PDGFD, PLAU, PLAUR, PVR, S1PR3, TLN1, TNS1, VCAM1, VEGFA, VTN, ZYX [Wang]; ATF6B, CBY1, FGFR3, GNA13, ITGA11, ITGA2B, ITGA5, PRELID3B, SHC2, UGGT1 [KEGG]; DIAPH1, GNA12 [Cui2007, Wang]; ITGAV [KEGG, Wang]; ITGAV+ITGB3 [KEGG-MEDICUS]
- Signalling regulators without a cited paper, each inhibits SRC: CAPN2, RGS1 [Wang]; PPARA [Cui2007, Wang]
- Signalling regulators without a cited paper, each acts on SRC: CDK10, CDK11B, CDK12, CDK13, CDK16, CDK17, CDK18, CDK19, CDK20, CDK3, CDK4, CDK6, CDK7, CDK8, CDK9, PRKX, PRKY [HPRD, PhosphoSite, phosphoELM]; ZAP70 [Li2012, Wang]
- ESR1 (Estrogen receptor) induces transcription of SRC [ExTRI, PAZAR, RegNetwork, TRED, DoRothEA confidence A; PMID 20160136, 20460377, 22865929]
- SP1 (Transcription factor Sp1) induces transcription of SRC [ExTRI, ReMap, RegNetwork, TRED, TRRUST, DoRothEA confidence A; PMID 10625617, 19112177]
- HNF1A (Hepatocyte nuclear factor 1-alpha) induces transcription of SRC [ExTRI, NTNU.Curated; PMID 10978326]
- RBPJ (Recombining binding protein suppressor of hairless) induces transcription of SRC [ReMap, TFactS, DoRothEA confidence D; PMID 15979417]
- TAF1 (Transcription initiation factor TFIID subunit 1) induces transcription of SRC [TRRUST; PMID 14993269]
- hsa-miR-203a-3p targets the mRNA of SRC [miRTarBase, ncRDeathDB; PMID 23462723, 23790975, 21836020, 22157681, 25140799]
- hsa-miR-34a targets the mRNA of SRC [miRTarBase; PMID 23533633, 23790975, 26676753]
- hsa-miR-23b-3p targets the mRNA of SRC [miRTarBase, ncRDeathDB; PMID 23074286]
- hsa-miR-23b-5p targets the mRNA of SRC [ncRDeathDB; PMID 23074286]
- hsa-miR-31 targets the mRNA of SRC [miRTarBase; PMID 22948084]
- hsa-miR-33a-5p targets the mRNA of SRC [miRTarBase; PMID 23547260]
- hsa-miR-33b targets the mRNA of SRC [miRTarBase; PMID 23716591]
- hsa-miR-3607-3p targets the mRNA of SRC [ncRDeathDB; PMID 24817628]
- hsa-miR-3607-5p targets the mRNA of SRC [ncRDeathDB; PMID 24817628]
- hsa-miR-5703 targets the mRNA of SRC [miRTarBase; PMID 34976193]
- Small molecules without a cited paper, each acts on SRC: 24826799, 25141092, 3062316, 3081361, 31703, 5328940 [CancerDrugsDB]
- SRA1 acts on SRC [LncRNADisease; PMID 20573714]
- Dephosphorylation at Ser12 by PPP2CA [SIGNOR; PMID 18069897]
- Phosphorylation at Ser12 by PRKCD [HPRD, PhosphoSite, SIGNOR, Sparser, phosphoELM; PMID 18069897, 23702846]; PRKCA [HPRD, KEA, PhosphoSite, SIGNOR, phosphoELM; PMID 2996780, 2136766]; PPP2CA [SIGNOR; PMID 18069897]
- Phosphorylation at Ser17 by PRKACA [HPRD, KEA, PhosphoSite, SIGNOR, phosphoELM; PMID 15546918, 18088087, 19651622, 19664994, 20166139, 11804588, 17081983]; PRKX [HPRD, PhosphoSite, phosphoELM]; PRKY [HPRD, PhosphoSite, phosphoELM]
- Phosphorylation at Ser39 by PIK3CG [PhosphoSite, REACH, SIGNOR; PMID 27169346]
- Phosphorylation at Ser43 by GSK3B [PhosphoSite, SIGNOR, Sparser; PMID 33388549]
- Phosphorylation at Ser51 by GSK3B [PhosphoSite, SIGNOR, Sparser; PMID 33388549]; CHEK1 [PhosphoSite, REACH, SIGNOR, Sparser; PMID 29954829]
- Phosphorylation at Ser70 by PIK3CG [PhosphoSite, REACH, SIGNOR; PMID 27169346]
- Phosphorylation at Ser75 by CDK5 [HPRD, KEA, PhosphoNetworks, PhosphoSite, REACH, SIGNOR, Sparser, dbPTM, phosphoELM; PMID 10544291, 18691976, 19415658, 17192257, 12801906, 21442427, 29196663, 30963106, 33798451, 19369195]; CDK1 [HPRD, PhosphoSite, REACH, phosphoELM; PMID 12801906, 30963106]; CDK2 [HPRD, PhosphoSite, phosphoELM]; CDK3 [HPRD, PhosphoSite, phosphoELM]; CDK10 [HPRD, PhosphoSite, phosphoELM]; CDK4 [HPRD, PhosphoSite, phosphoELM]; CDK6 [HPRD, PhosphoSite, phosphoELM]; CDK7 [HPRD, PhosphoSite, phosphoELM]; CDK8 [HPRD, PhosphoSite, phosphoELM]; CDK19 [HPRD, PhosphoSite, phosphoELM]; CDK11B [HPRD, PhosphoSite, phosphoELM]; CDK9 [HPRD, PhosphoSite, phosphoELM]; CDK13 [HPRD, PhosphoSite, phosphoELM]; CDK12 [HPRD, PhosphoSite, phosphoELM]; CDK16 [HPRD, PhosphoSite, phosphoELM]; CDK17 [HPRD, PhosphoSite, phosphoELM]; CDK18 [HPRD, PhosphoSite, phosphoELM]; CDK20 [HPRD, PhosphoSite, phosphoELM]
- Phosphorylation at Tyr93 by SRC [KEA; PMID 9655255]
- Phosphorylation at Tyr216 by SRC [HPRD, KEA, PhosphoSite, SIGNOR, phosphoELM; PMID 12753909]
- Dephosphorylation at Tyr338 by PTPN6 [DEPOD, HPRD; PMID 9261115]
- Phosphorylation at Tyr338 by SRC [KEA, PhosphoSite, phosphoELM; PMID 7578094]
- Dephosphorylation at Tyr419 by PTPN1 [DEPOD, HPRD, SIGNOR; PMID 11007774, 15866871, 16115959, 17974954, 9261115]; PTPRO [SIGNOR; PMID 25301722]; PTPRJ [SIGNOR; PMID 22898603]; PTPRG [SIGNOR; PMID 25624455]; PTPN12 [SIGNOR; PMID 18482983]; PTEN [SIGNOR; PMID 22482061]; PTPN11 [SIGNOR; PMID 18482983]; PTPN6 [DEPOD, HPRD; PMID 9261115]; PTPN2 [DEPOD, HPRD; PMID 15696169]
- Phosphorylation at Tyr419 by SRC [BEL-Large-Corpus, HPRD, KEA, PhosphoSite, REACH, RLIMS-P, Reactome, SIGNOR, Sparser, phosphoELM; PMID 14661060, 15466214, 17016520, 17389395, 19664994, 9988270, 11278940, 11804588, 15489898, 17081983, 17192257, 6273838, 7578094, 11149930, 11882598, 11940607, 12014987, 12402152, 12509223, 12748308, 15212693, 15451029, 15958584, 16511561, 16638134, 1705002, 1707141, 17188706, 18069897, 18205698, 18460189, 18583343, 19513066, 19563782, 19602257, 20682655, 20738847, 20833166, 21399647, 21496428, 21915273, 22197222, 22276155, 22310287, 22353809, 22390300, 22457730, 22541814, 22675553, 22848394, 22920546, 23335000, 23349873, 23691193, 23923048, 24136222, 24260357, 24358106, 24675741, 24709904, 24829380, 25071818, 25077631, 25144189, 25287652, 25339152, 25505586, 25585026, 25742624, 25779657, 25860930, 25937636, 26071201, 26142315, 26216901, 26358373, 26381822, 26444028, 26446601, 26453921, 26461366, 26466383, 26689988, 26928584, 26984511, 27101103, 27115835, 27387461, 27391443, 27432652, 27480221, 27611995, 27716204, 27760157, 27935824, 28068967, 28178691, 29464048, 30285892, 34290270, 7592753, 9477973, 9523754, 9679153]; PTK2 [NCI-PID, REACH, RLIMS-P, SIGNOR, Sparser; PMID 15277544, 15485841, 16679515, 17828307, 20955590, 22766276, 25724666, 28213315, 29036202, 31246957, 31940873, 32352989, 35257717]; PDGFRA [HPRD, KEA, PhosphoSite, SIGNOR, Sparser, phosphoELM; PMID 11278940, 11804588, 14661060, 15489898, 17081983, 6273838, 7578094, 9988270, 15845350]; CSK [NCI-PID, PhosphoSite, REACH; PMID 11489946, 14967142, 16537894, 24632723, 26751575, 31287657]; PTPN1 [NCI-PID, REACH, SIGNOR, Sparser; PMID 11007774, 11346638, 15866871, 16115959, 32098194]; PTPN11 [REACH, RLIMS-P, SIGNOR; PMID 18482983, 18757826, 24632723]; PTPN12 [REACH, SIGNOR, Sparser; PMID 18482983, 19350555]; PTPRG [SIGNOR; PMID 25624455]; PDGFRB [HPRD, PhosphoSite, SIGNOR, phosphoELM; PMID 15489898]; GSK3B [PhosphoSite]; CHEK1 [PhosphoSite]; PRKACA [HPRD, PhosphoSite, phosphoELM]; EPHB2 [PhosphoSite]; AXL [PhosphoSite]
- Phosphorylation at Ser493 by GSK3B [PhosphoSite, SIGNOR, Sparser; PMID 33388549]
- Dephosphorylation at Tyr530 by PTPN1 [DEPOD, HPRD; PMID 11007774, 15866871, 16115959, 17974954, 12468645, 8647855, 9261115]; PTPRA [HPRD; PMID 10698938, 10787408, 12468645, 15588985, 7691597, 8647855, 9261115]; PTPN6 [DEPOD, HPRD; PMID 9261115, 12468645, 8647855]
- Phosphorylation at Tyr530 by CSK [HPRD, KEA, NCI-PID, PhosphoNetworks, PhosphoSite, REACH, RLIMS-P, SIGNOR, Sparser, dbPTM, phosphoELM; PMID 12387813, 12468645, 3103926, 7678701, 9208935, 10838156, 11007482, 1383688, 15363460, 15845350, 16168436, 16227616, 18614016, 19827767, 20337577, 20525307, 20657842, 21442427, 21632985, 21940449, 22323292, 22689825, 22823952, 23159740, 23378895, 23571270, 24632723, 25372749, 25523213, 26030592, 26234813, 26453921, 26868366, 27294960, 27391443, 27888154, 28178691, 28326224, 28784162, 28974561, 30899760, 31287657, 32069833, 32132891, 33079227, 7592628, 7680927, 9363641, 9523754, 19369195, 19534553, 7525268]; SRC [HPRD, PhosphoSite, REACH, RLIMS-P, SIGNOR, Sparser, phosphoELM; PMID 15363460, 15845350, 20945416, 23051580, 23378895, 23571270, 23824743, 23940616, 24515523, 25585026, 26234813, 26453921, 27294960, 27391443, 28178691, 32132891, 7592753, 7678701, 8755732]; PTPN1 [NCI-PID, REACH, Reactome, SIGNOR; PMID 11007774, 11346638, 12857726, 15866871, 17974954, 18332219, 25585026]; PTPRA [NCI-PID, SIGNOR; PMID 10228160, 10698938, 11238661, 16227616, 17974954, 7691597]; FGR [HPRD, KEA, PhosphoSite, SIGNOR, phosphoELM; PMID 12387813, 12468645, 3103926, 7678701, 9208935]; PTPRJ [NCI-PID, SIGNOR; PMID 10428027, 15735685, 18936167]; PTPN6 [SIGNOR; PMID 17974954, 9261115]; PTPRG [SIGNOR; PMID 25624455]; PTPN11 [SIGNOR; PMID 17974954]; PTPRE [SIGNOR; PMID 15522235]; ACP1 [SIGNOR; PMID 19088431]; PTPN21 [SIGNOR; PMID 15143158]; CHEK1 [PhosphoSite]
- Binding partners, no direction known: ACAP1 [DOMINO, SPIKE; PMID 17474147]; ACTA1 [SPIKE, Wang; PMID 16291744]; ACTB [Adhesome, SPIKE; PMID 19903481]; ADGRE5 [DOMINO, SPIKE; PMID 17474147]; AIRE [DOMINO, SPIKE; PMID 17474147]; AKAP6 [DOMINO, SPIKE; PMID 17474147]; APOL5 [DOMINO, SPIKE; PMID 17474147]; ASAP2 [Adhesome, DOMINO, Lit-BM-17, SPIKE; PMID 10022920, 17474147]; ASB16 [DOMINO, SPIKE; PMID 17474147]; BICRA [DOMINO, SPIKE; PMID 17474147]; BMPR2 [HINT, InnateDB; PMID 16002577, 17576816]; CAST [DOMINO, SPIKE; PMID 17474147]; CDC37 [BioGRID, HINT, IntAct; PMID 11085988, 32707033, 33961781, 31980649]; CELSR2 [DOMINO, SPIKE; PMID 17474147]; CKAP5 [DOMINO, SPIKE; PMID 17474147]; CREBBP [BioGRID, Cui2007, SPIKE, Wang; PMID 22364282, 16713569]; CUL9 [DOMINO, SPIKE; PMID 17474147]; CYP4F2 [DOMINO, SPIKE; PMID 17474147]; DLGAP1 [DOMINO, SPIKE; PMID 17474147]; DLGAP2 [DOMINO, SPIKE; PMID 17474147]; DLGAP3 [DOMINO, SPIKE; PMID 17474147]; DLGAP4 [DOMINO, SPIKE; PMID 17474147]; DLX4 [DOMINO, SPIKE; PMID 17474147]; DOCK3 [DOMINO, SPIKE; PMID 17474147]; DUSP15 [DOMINO, SPIKE; PMID 17474147]; EIF3D [DOMINO, SPIKE; PMID 17474147]; EPB41L3 [DOMINO, SPIKE; PMID 17474147]; EXTL3 [DOMINO, SPIKE; PMID 17474147]; FANCA [DOMINO, SPIKE; PMID 17474147]; FLACC1 [DOMINO, SPIKE; PMID 17474147]
- Binding partners, no direction known: GNS [DOMINO, SPIKE; PMID 17474147]; GRIP1 [Cui2007, Wang]; HOXC8 [DOMINO, SPIKE; PMID 17474147]; ID4 [DOMINO, SPIKE; PMID 17474147]; INPP5D [Adhesome, Wang; PMID 10794720]; ISG20L2 [DOMINO, SPIKE; PMID 17474147]; LIG3 [DOMINO, SPIKE; PMID 17474147]; LNX1 [DOMINO, Lit-BM-17, SPIKE; PMID 17936276]; LPXN [Adhesome, Wang; PMID 16914530]; MED28 [HINT, HPRD, IntAct, Lit-BM-17, SPIKE; PMID 16899217, 16964398, 17145710]; MEPE [DOMINO, SPIKE; PMID 17474147]; MKI67 [DOMINO, SPIKE; PMID 17474147]; NCOA6 [HINT, Lit-BM-17; PMID 10567404, 10847592, 11158331]; NKX2-1 [DOMINO, SPIKE; PMID 17474147]; NOP2 [Cui2007, Wang]; NXPH3 [DOMINO, SPIKE; PMID 17474147]; OGN [DOMINO, SPIKE; PMID 17474147]; PAX3 [DOMINO, SPIKE; PMID 17474147]; PAX7 [DOMINO, SPIKE; PMID 17474147]; PDIA2 [DOMINO, SPIKE; PMID 17474147]; PGR [BioGRID, HINT, HPRD, Lit-BM-17; PMID 15937332, 12612073, 12650714, 15601848]; PHACTR2 [DOMINO, SPIKE; PMID 17474147]; POLD1 [DOMINO, SPIKE; PMID 17474147]; PPARGC1A [Cui2007, Wang]; PRICKLE3 [DOMINO, SPIKE; PMID 17474147]; RALGAPB [DOMINO, SPIKE; PMID 17474147]; RARA [HINT, InnateDB, Lit-BM-17; PMID 10454579, 12612084, 15249124, 17363140, 17641689, 20338915]; RIN3 [DOMINO, SPIKE; PMID 17474147]; RPL10 [DOMINO, HINT; PMID 12138090, 16741966]; RPL13 [DOMINO, SPIKE; PMID 17474147]
- Binding partners, no direction known: RPP38 [DOMINO, SPIKE; PMID 17474147]; RTN4 [DOMINO, SPIKE; PMID 17474147]; SELENON [DOMINO, SPIKE; PMID 17474147]; SH3KBP1 [Adhesome, InnateDB; PMID 15707590, 17985933, 22833562]; SHANK2 [DOMINO, SPIKE; PMID 17474147]; SHANK3 [DOMINO, SPIKE; PMID 17474147]; SHROOM2 [DOMINO, SPIKE; PMID 17474147]; SMAD4 [Cui2007, Wang]; SNX17 [DOMINO, SPIKE; PMID 17474147]; SNX3 [DOMINO, SPIKE; PMID 17474147]; SOS2 [DOMINO, SPIKE; PMID 17474147]; SP1 [DOMINO, SPIKE; PMID 17474147]; SPRR2A [IntAct, Lit-BM-17, SPIKE; PMID 18155796]; STAMBPL1 [Cui2007, Wang]; THY1 [Adhesome, Wang; PMID 17027000]; TNFRSF1A [BioGRID, HINT, InnateDB; PMID 9237663, 18606683, 15707590]; TULP4 [DOMINO, SPIKE; PMID 17474147]; VDR [BioGRID, HINT, InnateDB, Lit-BM-17; PMID 21917910, 12796488, 12893883, 15919723, 15249124, 20371703]; ZMYND8 [Cui2007, Wang]; ZP2 [DOMINO, SPIKE; PMID 17474147]

Intercellular roles and location: adhesion, cell adhesion, intracellular, plasma membrane, receptor
SIGNOR pathways: Axon guidance; EGFR Signaling; IL6 Signaling; Integrin Signaling; Rhabdomyosarcoma
NetPath pathways: Advanced glycation end-products (AGE/RAGE); Alpha6 Beta4 Integrin; Androgen receptor (AR); Epidermal growth factor receptor (EGFR); Fibroblast growth factor-1 (FGF1); Follicle-stimulating hormone (FSH); Gastrin; Ghrelin; Interleukin-11 (IL-11); Interleukin-3 (IL-3); Kit Receptor; Leptin; Notch; Oncostatin-M (OSM); Prolactin; Receptor activator of nuclear factor kappa-B ligand (RANKL); T Cell Receptor (TCR); Thymic stromal lymphopoietin (TSLP); Thyroid-stimulating hormone (TSH); Transforming growth factor beta (TGF-beta) receptor; Tumor necrosis factor (TNF) alpha; Wnt
SignaLink pathways: Innate immune pathways; Receptor tyrosine kinase; T-cell receptor